Type: peptide

Targets:
V1A receptor [AVPR1A] (antagonist; pKi 9.2; human; PMID 9322919)
V1B receptor [AVPR1B] (antagonist; pKi 7.8; human; PMID 9322919)
V2 receptor [AVPR2] (antagonist; pKi 6.6; human; PMID 9322919)

Ligand: [Phaa1,D-Tyr2,Val4,Arg6,Arg-NH29]AVP